Pathway figure: Hierarchical transcriptional network governing heterogeneous T cell exhaustion and its implications for immune checkpoint blockade
Paper: Hierarchical transcriptional network governing heterogeneous T cell exhaustion and its implications for immune checkpoint blockade. Weihong Tian, et al. Front Immunol. 2023;14:1198551. PMC10311999, F3

Caption: Metabolic regulations of exhausted T cells in the TME. Exhausted T cells exhibit metabolic insufficiency with inhibited glycolysis, mitochondrial respiration and endoplasmic reticulum (ER) function. Enhanced PD-1 signaling in Tex cells dampens the transcriptional coactivator PGC1α, decreasing glycolysis but promoting fatty acid oxidation (FAO). The overloaded cholesterol elicits more ER stress via the XBP1 cascades and fosters the expression of inhibitory receptors. Moreover, impaired glycolysis activates the IRE1-XBP1 signaling pathway, resulting in elevated ER stress and dysregulations of mitochondrial function. The dysfunctional mitochondria produce robust ROS, ultimately promoting TOX expression and repressing effector functions in Tex cells. Created with BioRender.com.
